Triosephosphate isomerase (gene TPIA, UniProt Q0BTX8, HMDBP13300); also called TIM, TPI, Triose-phosphate isomerase

Organism: Granulibacter bethesdensis CGDNIH1
EC: 5.3.1.1
Specific function: Involved in the gluconeogenesis. Catalyzes stereospecifically the conversion of dihydroxyacetone phosphate (DHAP) to D-glyceraldehyde-3-phosphate (G3P).
Domains: TIM (PF00121)

Reactions:
Glyceraldehyde 3-phosphate = Dihydroxyacetone phosphate (experimental data; R01015)

Pathways:
Biosynthesis of amino acids (map01230); Biosynthesis of secondary metabolites (map01110); Carbon metabolism (map01200); Fructose and mannose metabolism (map00051); gluconeogenesis; glycolysis; Glycolysis / Gluconeogenesis (map00010); Inositol phosphate metabolism (map00562); Microbial metabolism in diverse environments (map01120)

Gene Ontology:
Biological process: gluconeogenesis; glycolysis
Cellular component: cytoplasm
Molecular function: triose-phosphate isomerase activity

References:
PMID 17827295